Gluconeogenesis in Burkholderia thailandensis (strain ATCC 700388 / DSM 13276 / CCUG 48851 / CIP 106301 / E264)

Class: Carbohydrate biosynthesis

Member: Fructose-1,6-bisphosphatase class 1, gene fbp (BTH_I1604), UniProt Q2SY57, EC 3.1.3.11
  beta-D-fructose 1,6-bisphosphate + H2O = beta-D-fructose 6-phosphate + phosphate [RHEA:11064]
  Cofactors: Mg(2+)
  Location: Cytoplasm
  Evidence for the pathway: by sequence model
Member: Glucose-6-phosphate isomerase, gene pgi (BTH_I2132), UniProt Q2SWP6, EC 5.3.1.9
  alpha-D-glucose 6-phosphate = beta-D-fructose 6-phosphate [RHEA:11816]
  Location: Cytoplasm
  Evidence for the pathway: by sequence model
